Reaction: hexadecanoyl-CoA + 1-Acyl-sn-glycero-3-phosphoethanolamine = 1-Acyl-2-palmitoyl-sn-glycero-3-phosphoethanolamine + CoA
Not balanced or not checked.
Compounds:
- hexadecanoyl-CoA (MNXM1106160; chebi:57379), C37H62N7O17P3S, charge -4, SMILES CCCCCCCCCCCCCCCC(=O)SCCNC(=O)CCNC(=O)[C@H](O)C(C)(C)COP(=O)([O-])OP(=O)([O-])OC[C@H]1O[C@@H](N2C=NC3=C2N=CN=C3N)[C@H](O)[C@@H]1OP(=O)([O-])[O-]
- 1-Acyl-sn-glycero-3-phosphoethanolamine (MNXM1107783; sabiorkM:7316), C6H13NO7P*, charge 0, SMILES [*]C(=O)OCC(O)COP(=O)(O)OCCN
- 1-Acyl-2-palmitoyl-sn-glycero-3-phosphoethanolamine (MNXM165462; sabiorkM:27536)
- CoA (MNXM727276; chebi:57287), C21H32N7O16P3S, charge -4, SMILES CC(C)(COP(=O)([O-])OP(=O)([O-])OC[C@H]1O[C@@H](N2C=NC3=C2N=CN=C3N)[C@H](O)[C@@H]1OP(=O)([O-])[O-])[C@@H](O)C(=O)NCCC(=O)NCCS

The same reaction in each source database:
- SABIO-RK: Palmitoyl-CoA + 1-Acyl-sn-glycero-3-phosphoethanolamine = Coenzyme A + 1-Acyl-2-palmitoyl-sn-glycero-3-phosphoethanolamine

Names: 1-acylglycerophosphocholine O-acyltransferase
EC numbers: 2.3.1.23 (1-acylglycerophosphocholine O-acyltransferase)
Source identifiers: SABIO-RK 12297
MetaNetX MNXR131205
